Characterised fungal biosynthetic genes: Coleophoma empetri McfI (mcfI) gene, complete cds (FunBGCs)

Organism: Coleophoma empetri

Genes, in cluster order
- mcfI (WOZ30798.1): CoA ligase McfI

References: PMID 36879280